Ligand: CLE21
Organism: Arabidopsis thaliana
Protein name: CLAVATA3/ESR (CLE)-related protein 21

Receptors in cell-cell communication lists:
AT2G23950: listed by PlantPhoneDB; from literature
CLV2 (Receptor-like protein CLAVATA2): listed by PlantPhoneDB; from literature
CRN (Inactive leucine-rich repeat receptor-like protein kinase CORYNE): listed by PlantPhoneDB; from literature